Ascorbate and aldarate metabolism in an organism that the file does not name
Subsystem of OptFlux repository model iCyc792, a genome-scale metabolic model of an organism that the file does not name. It holds 2 reactions and 1 gene.
The model file names no subsystems; reactions are grouped by the subsystem or pathway that their identifiers have in BiGG, VMH, KEGG or MetaCyc, so a group may be only a fragment of its pathway.

1. L-Dehydroascorbate lactonohydrolase, EC 3.1.1.17
   H2O + Dehydroascorbate <=> H+ + 2,3-Dioxo-L-gulonate  (cytosol)
   Genes: PCC7424_0063

2. L-Gulono-1,4-lactone lactonohydrolase, EC 3.1.1.17
   H2O + L-Gulonolactone => H+ + Gulonate  (cytosol)
   Genes: PCC7424_0063